MNXR95576: 1-octadec-enoyl-sn-glycerol 3-phosphate O-acyltransferase (n-C18 3)

Reaction: 1,2-dioctadec-6-9-12-trienoyl-sn-glycerol 3-phosphate (MNXM147352) + acyl carrier protein = G-linolenoilACP (MNXM147472) + 1-octadec-6-9-12trienoyl-sn-glycerol 3-phosphate (MNXM147681)
Not balanced or not checked.
Compounds:
- 1,2-dioctadec-6-9-12-trienoyl-sn-glycerol 3-phosphate (MNXM147352; biggM:pa183_6_9_12)
- acyl carrier protein (named as in the source reaction)
- G-linolenoilACP (MNXM147472; biggM:octe_6_9_12_ACP)
- 1-octadec-6-9-12trienoyl-sn-glycerol 3-phosphate (MNXM147681; biggM:1odec6912eg3p)

The same reaction in each source database:
- BiGG AGPAT183_6_9_12 (1-octadec-enoyl-sn-glycerol 3-phosphate O-acyltransferase (n-C18 3)): Acyl carrier protein + 1,2-dioctadec-6-9-12-trienoyl-sn-glycerol 3-phosphate = 1-octadec-6-9-12trienoyl-sn-glycerol 3-phosphate + G-linolenoilACP
